4-benzhydryloxy-1-(3-(1H-tetrazol-5-yl-)-propyl)piperidine
organism not stated, Comparative Toxicogenomics Database, MeSH C116322

4-benzhydryloxy-1-(3-(1H-tetrazol-5-yl-)-propyl)piperidine results in decreased activity of protein:
- HPGDS (PMID 19359520)
